# Itgb1bp1
Organism: Mus musculus
Protein name: Integrin beta-1-binding protein 1

Receptors in cell-cell communication lists:
Itgb1 (Integrin beta-1): listed by CellTalkDB; PMID 17567669